EC 1.2.1.84: alcohol-forming fatty acyl-CoA reductase (BRENDA) (part 1 of 2)
Reaction: a long-chain acyl-CoA + 2 NADPH + 2 H+ = a long-chain alcohol + 2 NADP+ + CoA
Class: Oxidoreductases > Acting on the aldehyde or oxo group of donors > With NAD+ or NADP+ as acceptor
Synonyms: alcohol-forming FAR, alcohol-forming fatty acyl-CoA reductase, CER4, CG1443, FACR, FAR, FAR1, FAR10, FAR11, FAR12, FAR13, FAR14, FAR15, FAR16, FAR17, FAR2, FAR3, FAR4, FAR5, FAR6, FAR7, FAR8, FAR9, fatty acyl coenzyme A reductase, fatty acyl-CoA reductase, fatty acyl-CoA reductase 1, fatty acyl-CoA reductase 3, fatty acyl-CoA:NADPH oxidoreductase (long chain alcohol forming), fatty acyl-Coenzyme A reductase, FcrA, intestinal acyl-CoA reductase, male sterility C-terminal domain, male sterility domain-containing protein 1, Maqu_2220, Maqu_2507, Ms25, peroxisomal fatty acyl-CoA reductase 1, PsFAR I, PsFAR II, RS30405, wat, Waterproof
KEGG pathways: Biosynthesis of secondary metabolites
MetaCyc pathways: Spodoptera littoralis pheromone biosynthesis; plasmalogen biosynthesis I (aerobic); sporopollenin precursors biosynthesis; wax esters biosynthesis I

Protein in Mus musculus: Far2 (Q7TNT2), Far1 (Q922J9) [Cheng 2004]; studied in [McNeil 2018]
Substrates and products in Mus musculus: arachidonoyl-CoA + NADPH -> cis-5,8,11,14-eicosatetraenal + NADP+ + CoA (low activity) [Cheng 2004]; homo-gamma-linolenoyl-CoA + NADPH -> ? + NADP+ + CoA (low activity) [Cheng 2004]; linoleoyl-CoA + NADPH -> cis-9,12-octadecadienal + NADP+ + CoA [Cheng 2004]; no activity with oleoyl-CoA, linoleoyl-CoA, homo-gamma-linoleoyl-CoA or arachidonoyl-CoA [Cheng 2004]; isoform FAR1 prefers C16, C18, C18:1, and C18:2 fatty acids and is less active against other lipids [Cheng 2004]; isoform FAR2 prefers saturated C16 and C18 fatty acids [Cheng 2004]; oleoyl-CoA + NADPH -> cis-9-octadecenal + NADP+ + CoA [Cheng 2004]; palmitoyl-CoA + 2 NADPH + 2 H+ -> hexadecanol + 2 NADP+ + coenzyme A [Cheng 2004]; palmitoyl-CoA + NADPH -> hexadecanal + NADP+ + CoA [Cheng 2004]; stearoyl-CoA + NADPH -> octadecanal + NADP+ + CoA [Cheng 2004]; hexadecanoyl-CoA + 2 NADPH + 2 H+ -> hexadecanol + CoA + 2 NADP+ [McNeil 2018]; octadecanoyl-CoA + 2 NADPH + 2 H+ -> octadecanol + CoA + 2 NADP+ [McNeil 2018]; oleoyl-CoA + 2 NADPH + 2 H+ -> octadecenol + CoA + 2 NADP+ [McNeil 2018]
Cofactors in Mus musculus: no cofactor: NADH [Cheng 2004]; NADPH [Cheng 2004, McNeil 2018]; NADPH (no activity with NADH) [Cheng 2004]; NADPH (specific for NADPH) [Cheng 2004]
Inhibitors (-) in Mus musculus: no product inhibition by hexadecanol; no product inhibition by hexadecanol [Cheng 2004]
Localisation in Mus musculus: membrane [Cheng 2004]; peroxisome [Cheng 2004]
Source tissue in Mus musculus: brain [Cheng 2004]; epididymis [Cheng 2004]; eyelid [Cheng 2004]; eyelid (most abundant in) [Cheng 2004]; eyelid (and skin, tissues with highest expression) [Cheng 2004]; heart [Cheng 2004]; J-774 cell [Cheng 2004]; kidney [Cheng 2004]; lung [Cheng 2004]; isoform FAR2 is present at lower levels than isoform FAR1 [Cheng 2004]; present in all tissues and cell lines examined [Cheng 2004]; muscle [Cheng 2004]; ovary [Cheng 2004]; peritoneal macrophage [Cheng 2004]; preputial gland (tissue with highest mRNA level) [Cheng 2004]; sebaceous gland (highest expression in preputial gland, a specialised sebaceous gland) [Cheng 2004]; seminal vesicle [Cheng 2004]; skin [Cheng 2004]; skin (most abundant in) [Cheng 2004]; skin (and eyelid, tissues with highest expression) [Cheng 2004]; small intestine [Cheng 2004]; small intestine (most abundant in) [Cheng 2004]; spleen [Cheng 2004]; testis [Cheng 2004]; thymus [Cheng 2004]; white adipose tissue [Cheng 2004]
pH optimum in Mus musculus: 7-8 (reaction with palmitoyl-CoA) [Cheng 2004]
Cloning in Mus musculus: expression in HEK 293 cells [Cheng 2004]; expression using baculoviral system [Cheng 2004]; expressed in Lipomyces starkeyi strain NRRL Y-11557 [McNeil 2018]
Names used in Mus musculus: FAR1 [Cheng 2004]; FAR2 [Cheng 2004]; fatty acyl-Coenzyme A reductase [Cheng 2004]; male sterility domain-containing protein 1 [Cheng 2004]; FAR1 (isoform) [McNeil 2018]; fatty acyl-CoA reductase 1 [McNeil 2018]

Protein in Simmondsia chinensis: Q9XGY7 [Metz 2000, Miklaszewska 2016a, Miklaszewska 2016b]
Natural substrates and products in Simmondsia chinensis: a long-chain acyl-CoA + 2 NADPH + 2 H+ -> a long-chain alcohol + 2 NADP+ + coenzyme A [Miklaszewska 2016b]
Substrates and products in Simmondsia chinensis: eicosenoyl-CoA + NADPH + H+ -> eicosenyl alcohol + NADP+ (about 50% of the activity with stearoyl-CoA) [Miklaszewska 2016a]; erucoyl-CoA + NADPH + H+ -> erucyl alcohol + NADP+ (about 30% of the activity with stearoyl-CoA) [Miklaszewska 2016a]; stearoyl-CoA + NADPH + H+ -> stearyl alcohol + NADP+ [Miklaszewska 2016a]; 2-methylhexadecanoyl-CoA + 2 NADPH + 2 H+ -> 2-methylhexadecanol + 2 NADP+ + coenzyme A (low activity) [Miklaszewska 2016b]; 2-methyloctadecanoyl-CoA + 2 NADPH + 2 H+ -> 2-methyloctadecanol + 2 NADP+ + coenzyme A (low activity) [Miklaszewska 2016b]; arachidoyl-CoA + 2 NADPH + 2 H+ -> arachidol + 2 NADP+ + coenzyme A (low activity) [Miklaszewska 2016b]; decanoyl-CoA + 2 NADPH + 2 H+ -> decanol + 2 NADP+ + coenzyme A (low activity) [Miklaszewska 2016b]; eicosenoyl-CoA + 2 NADPH + 2 H+ -> eicosanol + 2 NADP+ + coenzyme A (higher activity) [Miklaszewska 2016b]; erucyl-CoA + 2 NADPH + 2 H+ -> erucyl alcohol + 2 NADP+ + coenzyme A (moderate activity) [Miklaszewska 2016b]; lauroyl-CoA + 2 NADPH + 2 H+ -> dodecanol + 2 NADP+ + coenzyme A (low activity) [Miklaszewska 2016b]; enzyme substrate specificity, overview. Poor activity with linoleoyl-CoA and linolenoyl-CoA [Miklaszewska 2016b]; myristoyl-CoA + 2 NADPH + 2 H+ -> myristol + 2 NADP+ + coenzyme A (low activity) [Miklaszewska 2016b]; oleoyl-CoA + 2 NADPH + 2 H+ -> octadecenol + 2 NADP+ + coenzyme A (low activity) [Miklaszewska 2016b]; palmitoyl-CoA + 2 NADPH + 2 H+ -> hexadecanol + 2 NADP+ + coenzyme A (lower activity) [Miklaszewska 2016b]; ricinoleoyl-CoA + 2 NADPH + 2 H+ -> (9Z,12R)-octadec-9-ene-1,12-diol + 2 NADP+ + coenzyme A (low activity) [Miklaszewska 2016b]; stearoyl-CoA + 2 NADPH + 2 H+ -> octadecanol + 2 NADP+ + coenzyme A (best substrate) [Miklaszewska 2016b]
Cofactors in Simmondsia chinensis: NADPH [Miklaszewska 2016a, Miklaszewska 2016b]
Activators (+) in Simmondsia chinensis: bovine serum albumin (in vitro, addition of 0.5 mg of bovine serum albumin to the reaction mixture results in a fourfold increase of produced fatty alcohols) [Miklaszewska 2016a]; bovine serum albumin (activates 4fold at 0.5 mg) [Miklaszewska 2016b]
Function in Simmondsia chinensis: physiological function (expression of a cDNA in Escherichia coli confers fatty acyl-coenzyme A reductase activity upon those cells and results in the accumulation of fatty alcohols. Upon expression in embryos of Brassica napus, long-chain alcohols can be detected in transmethylated seed oils. In addition to free alcohols, novel wax esters are detected in the transgenic seed oils) [Metz 2000]; physiological function (expression in yeast leads to production of mainly 18:0 and 16:0 alcohols, which account for 57% and 29% of the total fatty alcohol production respectively, while18:1-0H and 20:0-OH are formed in lower quantities) [Miklaszewska 2016a]
Localisation in Simmondsia chinensis: membrane (a membrane-associated enzyme) [Miklaszewska 2016b]; microsome [Miklaszewska 2016b]
Source tissue in Simmondsia chinensis: embryo [Metz 2000, Miklaszewska 2016b]
Subunits in Simmondsia chinensis: monomer (1 * 56000, SDS-PAGE) [Metz 2000]; x * 56200, about, sequence calculation [Miklaszewska 2016b]; alcohol-forming fatty acyl-CoA reductases are membrane-associated enzymes, which contain a Rossmann fold NAD(P)H-binding domain and a fatty acyl-CoA reductase (FAR C) domain [Miklaszewska 2016b]
Molecular weight in Simmondsia chinensis: 49000 Da (gel filtration) [Metz 2000]; 56000 Da (1 * 56000, SDS-PAGE) [Metz 2000]
pH optimum in Simmondsia chinensis: 6.5 [Miklaszewska 2016a, Miklaszewska 2016b]
pH range in Simmondsia chinensis: 4 (inactive) [Miklaszewska 2016a]; 7.5 (42% of maximum activity) [Miklaszewska 2016a]; 4.5-7.5 (inactive at pH 4.0, gradual increase up to maximal activity at pH 6.5, 42% of maximal activity at pH 7.5, reduction of activity above) [Miklaszewska 2016b]
Temperature optimum in Simmondsia chinensis: 40 °C [Miklaszewska 2016a, Miklaszewska 2016b]
Temperature range in Simmondsia chinensis: 25 °C (twofold decrease in enzyme activity compared to 40°C) [Miklaszewska 2016a]; 25-45 °C (over 50% of maximal activity within this range, 50% of maximal activity at 25°C) [Miklaszewska 2016b]
Cloning in Simmondsia chinensis: expression in Escherichia coli [Metz 2000]; gene FAR, recombinant expression in Saccharomyces cerevisiae wild-type strain BY4742 and in quadruple mutant strain H1246 lacking genes involved in triacylglycerolsand sterol esters synthesis [Miklaszewska 2016b]
Purification in Simmondsia chinensis: native enzyme partially by microsomal membrane preparation [Miklaszewska 2016b]
Names used in Simmondsia chinensis: FAR [Metz 2000, Miklaszewska 2016b]; fatty acyl-Coenzyme A reductase [Metz 2000]; alcohol-forming fatty acyl-CoA reductase [Miklaszewska 2016b]; fatty acyl-CoA reductase [Miklaszewska 2016b]

Protein in Triticum aestivum: LOC543003 (Q8L4V2) [Wang 2015a]; A0A0A0R526 [Wang 2015b]; A0A345D1M5, A0A345YTX7, A0A345YTX8 (A0A345D1M5: cultivar Xinong979; A0A345YTX7: cultivar Xinong979; A0A345YTX8: cultivar Xinong979) [Chai 2018]
Substrates and products in Triticum aestivum: hexacosanoyl-CoA + NADPH + H+ -> hexacosanoyl alcohol + CoA + NADP+ [Chai 2018]; tetracosanoyl-CoA + NADPH + H+ -> tetracosanoyl alcohol + CoA + NADP+ [Chai 2018]
Cofactors in Triticum aestivum: NADPH [Chai 2018]
Function in Triticum aestivum: physiological function (involved in biosynthesis of primary alcohols of leaf blade cuticular wax in wheat. Expression of FAR5 cDNA in Saccharomyces cerevisiae leads to production of C22:0 primary alcohol. Expression in Solanum lycopersicum cv MicroTom leaves results in the accumulation of C26:0, C28:0, and C30:0 primary alcohols) [Wang 2015a]; physiological function (expression of FAR1 in Saccharomyces cerevisiae and in the Arabidopsis thaliana cer4-3 mutant leads to production of C22 primary alcohol and C22-C24 primary alcohols, respectively, and expression in Solanum lycopersicum cv MicroTom leaves and fruits results in the accumulation of C26-C30 primary alcohols and C30-C34 primary alcohols, respectively. A nullisomic-tetrasomic wheat line lacking FAR1 has significantly reduced levels of primary alcohols in its leaf blade and anther wax) [Wang 2015b]
Expression in Triticum aestivum: up-regulated (expression is upregulated in response to drought, cold, and abscisic acid) [Wang 2015a]; up-regulated (expression is induced by drought and cold stress in an abscisic acid-dependent manner) [Wang 2015b]; up-regulated (the enzyme is transcriptionally induced by drought, cold, heat, powdery mildew (Blumeria graminis) infection, abscisic acid and methyl jasmonate treatments) [Chai 2018]
Localisation in Triticum aestivum: endoplasmic reticulum [Wang 2015a, Wang 2015b, Chai 2018]
Source tissue in Triticum aestivum: anther (expressed at high levels in the leaf blades, anthers, pistils, and seeds) [Wang 2015a]; leaf (expressed at high levels in the leaf blades, anthers, pistils, and seeds) [Wang 2015a]; pistil (expressed at high levels in the leaf blades, anthers, pistils, and seeds) [Wang 2015a]; seed (expressed at high levels in the leaf blades, anthers, pistils, and seeds) [Wang 2015a]; leaf [Wang 2015b]; the FAR1 expression pattern across various organs correlated with the levels of primary alcohols accumulating in corresponding waxes, and with the presence of platelet-shaped epicuticular wax crystals formed by primary alcohols [Wang 2015b]; carpel [Chai 2018]; flag leaf [Chai 2018]; glume [Chai 2018]; leaf lamina [Chai 2018]; leaf sheath [Chai 2018]; not expressed in root [Chai 2018]; plant cuticle [Chai 2018]; plant pedicel [Chai 2018]; spike [Chai 2018]; stamen [Chai 2018]
Subunits in Triticum aestivum: x * 58400, SDS-PAGE [Wang 2015a]
Molecular weight in Triticum aestivum: 58400 Da (x * 58400, SDS-PAGE) [Wang 2015a]
Cloning in Triticum aestivum: expressed in Saccharomyces cerevisiae, Solanum lycopersicum and Oryza sativa [Chai 2018]
Names used in Triticum aestivum: FAR5 [Wang 2015a]; FAR6 (isoform) [Chai 2018]; FAR7 (isoform) [Chai 2018]; FAR8 (isoform) [Chai 2018]; fatty acyl-Coenzyme A reductase [Chai 2018]

Protein in Marinobacter nauticus: Maqu_2220 (A1U2T0), Maqu_2507 (A1U3L3) [Liu 2013]; Maqu_2220 (A1U2T0) (formerly Marinobacter aquaeolei VT8) [Lanfranconi 2017]; studied in [Foo 2020]
Natural substrates and products in Marinobacter nauticus: a long-chain acyl-CoA + 2 NADPH + 2 H+ -> a long-chain alcohol + 2 NADP+ + coenzyme A [Liu 2013]; a long-chain acyl-CoA + 2 NADPH + 2 H+ -> a long-chain alcohol + 2 NADP+ + CoA [Lanfranconi 2017]
Substrates and products in Marinobacter nauticus: palmitoyl-CoA + 2 NADPH + 2 H+ -> hexadecanol + CoA + 2 NADP+ [Foo 2020]
Cofactors in Marinobacter nauticus: NADPH [Liu 2013, Lanfranconi 2017, Foo 2020]
Specific activity in Marinobacter nauticus: 0.0609 µmol/min/mg (mutant enzyme S126D, at pH 7.0 and 25°C) [Foo 2020]; 0.0632 µmol/min/mg (wild type enzyme, at pH 7.0 and 25°C) [Foo 2020]; 0.0641 µmol/min/mg (mutant enzyme Y152F, at pH 7.0 and 25°C) [Foo 2020]; 0.0702 µmol/min/mg (mutant enzyme S126D/Y152F/K156A, at pH 7.0 and 25°C) [Foo 2020]; 0.0732 µmol/min/mg (mutant enzyme K156A, at pH 7.0 and 25°C) [Foo 2020]
Source tissue in Marinobacter nauticus: culture condition:gluconate-grown cell [Lanfranconi 2017]
Variants in Marinobacter nauticus: de novo fatty alcohol production in Escherichia coli strain AL338 containing plasmidpAL144 or strain AL306, with fadD gene, encoding fatty acyl-CoA synthase, and maqu_2507 gene, method optimization. Biosynthetic pathways of fatty alcohols in genetically engineered Escherichia coli, overview. The amount of fatty alcohols in AL339 is significantly increased to 218.2 mg/l, 9fold higher than that of the control strain AL338. The percentage of medium chain fatty alcohols (12:1, 12:0, 14:1, 14:0, and 16:1) in total fatty alcohols are dramatically increased, especially the C12 and C14 fatty alcohols, accounting for 89% of total fatty alcohols. At the same time, the percentage of C16 and C18 fatty alcohols drops drastically from more than 60% to about 9% and from more than 15% to less than 2%, respectively [Liu 2013]; de novo fatty alcohol production in Escherichia coli strain AL379 containing plasmidpAL144 or in strain AL307, with fadD gene, encoding fatty acyl-CoA synthase, and maqu_2220 gene, method optimization. Biosynthetic pathways of fatty alcohols in genetically engineered Escherichia coli, composition and amounts of fatty alcohols, overview [Liu 2013]; K156A (the mutant shows increased activity compared to the wild type enzyme) [Foo 2020]; K527A (inactive) [Foo 2020]; S126D (the mutant shows reduced activity compared to the wild type enzyme) [Foo 2020]; S126D/Y152F/K156A (the mutant shows increased activity compared to the wild type enzyme) [Foo 2020]; S515A (inactive) [Foo 2020]; Y152F (the mutant shows about wild type activity) [Foo 2020]; Y532F (inactive) [Foo 2020]
pH optimum in Marinobacter nauticus: 7.2 (in vivo assay at) [Liu 2013]
Temperature optimum in Marinobacter nauticus: 30 °C (in vivo assay at) [Liu 2013]
Cloning in Marinobacter nauticus: gene maqu_2220, recombinant expression in Escherichia coli leading to fatty alcohol production, coexpression with gene fadD in Escherichia coli strain BL21DELTAfadE [Liu 2013]; gene maqu_2507, recombinant expression in Escherichia coli leading to fatty alcohol production, coexpression with gene fadD in Escherichia coli strain BL21DELTAfadE [Liu 2013]; expressed in Rhodococcus opacus strain PD630 [Lanfranconi 2017]; expressed in Saccharomyces cerevisiae [Foo 2020]
Purification in Marinobacter nauticus: amylose bead chromatography [Foo 2020]
Names used in Marinobacter nauticus: fatty acyl-CoA reductase [Liu 2013, Lanfranconi 2017]; male sterility C-terminal domain (UniProt) [Liu 2013]; Maqu_2220 [Liu 2013, Lanfranconi 2017]; Maqu_2507 [Liu 2013]; alcohol-forming fatty acyl-CoA reductase [Foo 2020]; FACR [Foo 2020]

Protein in Brachypodium distachyon: LOC100842081 (I1ISS8), LOC100827426 (I1IT05) [Wang 2018]; studied in [Wang 2021]
Natural substrates and products in Brachypodium distachyon: docosanoyl-CoA + 2 NADPH + 2 H+ -> 1-docosanol + CoA + 2 NADP+ [Wang 2021]; eicosanoyl-CoA + 2 NADPH + 2 H+ -> 1-eicosanol + CoA + 2 NADP+ [Wang 2021]
Substrates and products in Brachypodium distachyon: docosanoyl-CoA + 2 NADPH + 2 H+ -> 1-docosanol + CoA + 2 NADP+ [Wang 2018]; docosanoyl-CoA + 2 NADPH + 2 H+ -> 1-docosanol + CoA + 2 NADP+ (preferred substrate for isoform FAR1) [Wang 2018]; hexacosanoyl-CoA + 2 NADPH + 2 H+ -> 1-hexacosanol + CoA + 2 NADP+ [Wang 2018]; hexacosanoyl-CoA + 2 NADPH + 2 H+ -> 1-hexacosanol + CoA + 2 NADP+ (preferred substrate for isoform FAR2) [Wang 2018]; hexacosanoyl-CoA + 2 NADPH + 2 H+ -> 1-hexacosanol + CoA + 2 NADP+ (preferred substrate for isoform FAR3) [Wang 2018]; tetracosanoyl-CoA + 2 NADPH + 2 H+ -> 1-tetracosanol + CoA + 2 NADP+ [Wang 2018]
Cofactors in Brachypodium distachyon: NADPH [Wang 2018, Wang 2021]
Function in Brachypodium distachyon: physiological function (isoform FAR1 is involved in cuticular wax primary alcohol biosynthesis) [Wang 2018]; physiological function (isoform FAR2 is involved in cuticular wax primary alcohol biosynthesis) [Wang 2018]; physiological function (isoform FAR3 is involved in cuticular wax primary alcohol biosynthesis) [Wang 2018]; physiological function (isoform FAR4 is essential for the production of root suberin-associated fatty alcohols, especially under stress conditions) [Wang 2021]
Expression in Brachypodium distachyon: up-regulated (expression of the enzyme gene is induced by drought, cold and abscisic acid treatments) [Wang 2018]; up-regulated (isoform FAR4 is specifically expressed throughout root development. Isoform FAR4 transcript levels can be increased by abiotic stresses like exhibition to drought, PEG 6000, cold, salt, wounding as well as abscisic acid treatment) [Wang 2021]
Localisation in Brachypodium distachyon: endoplasmic reticulum [Wang 2021]
Source tissue in Brachypodium distachyon: leaf [Wang 2018]; root [Wang 2021]
Subunits in Brachypodium distachyon: x * 58300, calculated from amino acid sequence [Wang 2018]; x * 57300, calculated from amino acid sequence [Wang 2018]; x * 55900, calculated from amino acid sequence [Wang 2018]; x * 56300, calculated from amino acid sequence [Wang 2021]
Cloning in Brachypodium distachyon: expressed in Solanum lycopersicum, Arabidopsis thaliana and yeast [Wang 2018]; expressed in Solanum lycopersicum, Arabidopsis thaliana, and yeast [Wang 2018]; expressed in Saccharomyces cerevisiae, Brachypodium distachyon, Arabidopsis thaliana, Nicotiana benthamiana and Solanum lycopersicum [Wang 2021]
Names used in Brachypodium distachyon: FAR1 (isoform) [Wang 2018]; FAR2 (isoform) [Wang 2018]; FAR3 (isoform) [Wang 2018]; fatty acyl-CoA reductase [Wang 2018]; FAR4 (isoform) [Wang 2021]; fatty acyl-Coenzyme A reductase [Wang 2021]

Protein in Aegilops tauschii: A0A0A7NWR9, A0A0A7NZT1, A0A140CQH8 [Wang 2017]
Substrates and products in Aegilops tauschii: hexacosanoyl-CoA + 2 NADPH + 2 H+ -> 1-hexacosanol + CoA + 2 NADP+ [Wang 2017]; hexacosanoyl-CoA + 2 NADPH + 2 H+ -> 1-hexacosanol + CoA + 2 NADP+ (preferred substrate for isoform FAR3) [Wang 2017]; hexadecanoyl-CoA + 2 NADPH + 2 H+ -> 1-hexadecanol + CoA + 2 NADP+ [Wang 2017]; hexadecanoyl-CoA + 2 NADPH + 2 H+ -> 1-hexadecanol + CoA + 2 NADP+ (preferred substrate for isoform FAR1) [Wang 2017]; octacosanoyl-CoA + 2 NADPH + 2 H+ -> 1-octacosanol + CoA + 2 NADP+ [Wang 2017]; octacosanoyl-CoA + 2 NADPH + 2 H+ -> 1-octacosanol + CoA + 2 NADP+ (preferred substrate for isoform FAR6) [Wang 2017]; octadecanoyl-CoA + 2 NADPH + 2 H+ -> 1-octadecanol + CoA + 2 NADP+ [Wang 2017]; octadecanoyl-CoA + 2 NADPH + 2 H+ -> 1-octadecanol + CoA + 2 NADP+ (preferred substrate for isoform FAR2) [Wang 2017]; tetracosanoyl-CoA + 2 NADPH + 2 H+ -> 1-tetracosanol + CoA + 2 NADP+ [Wang 2017]; tetracosanoyl-CoA + 2 NADPH + 2 H+ -> 1-tetracosanol + CoA + 2 NADP+ (preferred substrate for isoform FAR4) [Wang 2017]
Cofactors in Aegilops tauschii: NADPH [Wang 2017]
Function in Aegilops tauschii: metabolism (isoform FAR1 is involved in the biosynthesis of primary alcohols in the leaf blades of Aegilops tauschii) [Wang 2017]; metabolism (isoform FAR2 is involved in the biosynthesis of primary alcohols in the leaf blades of Aegilops tauschii) [Wang 2017]; metabolism (isoform FAR3 is involved in the biosynthesis of primary alcohols in the leaf blades of Aegilops tauschii) [Wang 2017]; metabolism (isoform FAR4 is involved in the biosynthesis of primary alcohols in the leaf blades of Aegilops tauschii) [Wang 2017]; metabolism (isoform FAR6 is involved in the biosynthesis of primary alcohols in the leaf blades of Aegilops tauschii) [Wang 2017]
Source tissue in Aegilops tauschii: leaf [Wang 2017]
Subunits in Aegilops tauschii: x * 57000, calculated from amino acid sequence [Wang 2017]; x * 56700, calculated from amino acid sequence [Wang 2017]; x * 55700, calculated from amino acid sequence [Wang 2017]; x * 55800, calculated from amino acid sequence [Wang 2017]; x * 57300, calculated from amino acid sequence [Wang 2017]
Cloning in Aegilops tauschii: expressed in Saccharomyces cerevisiae [Wang 2017]
Names used in Aegilops tauschii: alcohol-forming FAR [Wang 2017]; FAR1 (isoform) [Wang 2017]; FAR2 (isoform) [Wang 2017]; FAR3 (isoform) [Wang 2017]; FAR4 (isoform) [Wang 2017]; FAR6 (isoform) [Wang 2017]

Protein in Homo sapiens: FAR1 (Q8WVX9) (FAR1) [Cheng 2004]; FAR1 (Q8WVX9) [Honsho 2017, Honsho 2013, Exner 2019]
Natural substrates and products in Homo sapiens: a long-chain acyl-CoA + 2 NADPH + 2 H+ -> a long-chain alcohol + 2 NADP+ + coenzyme A [Honsho 2013]
Cofactors in Homo sapiens: NADPH [Cheng 2004, Exner 2019]; NADPH (the NADPH-binding domain corresponds to amino acids 15-285) [Honsho 2013]
Function in Homo sapiens: metabolism (degradation of Far1 is accelerated by inhibiting dynamin-, Src kinase-, or flotillin-1-mediated endocytosis without increasing the cellular level of plasmalogens. Far1 is stabilized by sequestering cholesterol with nystatin) [Honsho 2017]; FLAG-Far2Far1491/515 and FLAG-Far2Far1466/515 are not degraded, suggesting that the C-terminal 8 amino acids of Far1 do not influence its plasmalogen-dependent degradation. FLAG-Far1 is largely resistant to trypsin digestion and is partially digested upon incubation with a large amount of trypsin [Honsho 2013]; physiological function (peroxisomal fatty acyl-CoA reductase 1 (Far1) is essential for supplying fatty alcohols required for ether bond formation in ether glycerophospholipid synthesis. The stability of Far1 is regulated by a mechanism that is dependent on cellular plasmalogen levels. Far1, but not Far2, is preferentially degraded in response to the cellular level of plasmalogens. Far1 is a rate-limiting enzyme for plasmalogen synthesis. The transmembrane-flanking region of Far1 is required for its plasmalogen-dependent degradation) [Honsho 2013]
Expression in Homo sapiens: up-regulated (abrogation of the asymmetric distribution of plasmalogens in the plasma membrane by reducing the expression of CDC50A encoding a beta-subunit of flippase elevates the expression level of Far1 and plasmalogen synthesis without reducing the total cellular level of plasmalogens) [Honsho 2017]
Localisation in Homo sapiens: FLAG-tagged truncated enzyme mutants Far1490 and FLAG-Far1467 are localized in the mitochondrion and cytosol, respectively, localization analysis of tagged enzyme mutants, overview [Honsho 2013]; peroxisomal membrane (Far1 is a tail-anchored type II peroxisomal membrane protein. The transmembrane segment of Far1 is located in its C-terminus region (amino acids 466-483). The hydrophobic C-terminus of Far1 binds to Pex19p, a cytosolic receptor harboring a C-terminal CAAX motif, which is responsible for the targeting of Far1 to peroxisomes. The C-terminus of Far1 is exposed to the peroxisome matrix, whereas a large catalytic domain in its N-terminus is located outside of peroxisomes) [Honsho 2013]; lipid droplet [Exner 2019]; peroxisome [Exner 2019]
Source tissue in Homo sapiens: HeLa cell [Honsho 2017, Exner 2019]; Hep-G2 cell [Honsho 2017]; osteosarcoma cell [Exner 2019]; U2-OS cell [Exner 2019]
Variants in Homo sapiens: Far1, but not Far2, is preferentially degraded in response to the cellular level of plasmalogens. Experiments in which regions of Far1 or Far2 are replaced with the corresponding region of the other protein show that the region flanking the transmembrane domain of Far1 is required for plasmalogen-dependent modulation of Far1 stability. Expression of Far1 increased plasmalogen synthesis in wild-type Chinese hamster ovary (CHO) cells. FLAG-tagged truncated enzyme mutants Far1490 and FLAG-Far1467 are localized in the mitochondrion and cytosol, respectively, localization analysis of tagged enzyme mutants, overview. Mutants FLAG-Far2Far1491/515 and FLAG-Far2Far1466/515 are not degraded, suggesting that the C-terminal 8 amino acids of Far1 do not influence its plasmalogen-dependent degradation. Expression of FLAG-tagged mutant Far1490-Far2 increases plasmalogen synthesis [Honsho 2013]
Subunits in Homo sapiens: x * about 50000, SDS-PAGE [Exner 2019]
Cloning in Homo sapiens: expression in HEK 293 cells [Cheng 2004]; gene far, recombinant expression of EGFP-tagged or FLAG-tagged wild-type and diverse truncation mutants of FAR in CHO-K1 cells, construction and expresion of several chimeric FAR1-FAR2 constructs in CHO-K1 cells, overview. Recombinant expression of N- and C-terminally HA-tagged Far1 in CHO-K1 and ZPEG251 cells [Honsho 2013]; expressed in Saccharomyces cerevisiae strain BY4741 [Exner 2019]
Names used in Homo sapiens: FAR1 [Cheng 2004, Honsho 2013]; fatty acyl-Coenzyme A reductase [Cheng 2004]; fatty acyl-CoA reductase 1 [Honsho 2013, Exner 2019]; peroxisomal fatty acyl-CoA reductase 1 [Honsho 2013]; FAR1 (isoform) [Exner 2019]

Protein in Nilaparvata lugens: brown planthopper [Li 2020]
Cofactors in Nilaparvata lugens: NADPH [Li 2020]
Function in Nilaparvata lugens: malfunction (knockdown of isoforms FAR5, 6, 11 or 15 is lethal and causes a slender body shape, while the old cuticles of the respective animals remain attached to the abdomen or failed to split open from the nota. Knockdown of isoform FAR9 results in a phenotype, with a smooth body surface and a decrease in cuticular hydrocarbon amounts. Knockdown of isoforms FAR1, 4, 5, 6, 8, 9, 11 and 13 additionally results in female adult infertility) [Li 2020]
Source tissue in Nilaparvata lugens: fat body [Li 2020]; gut (highest expression of isoforms FAR5 and Far11) [Li 2020]; integument (highest expression of isoforms FAR1, FAR2, FAR3, FAR7, FAR10, FAR13, FAR14 and FAR17) [Li 2020]; ovary (highest expression of isoforms FAR4, FAR8, and FAR12) [Li 2020]; testis (highest expression of isoforms FAR6, FAR9 and FAR15) [Li 2020]
Names used in Nilaparvata lugens: FAR1 (isoform) [Li 2020]; FAR10 (isoform) [Li 2020]; FAR11 (isoform) [Li 2020]; FAR12 (isoform) [Li 2020]; FAR13 (isoform) [Li 2020]; FAR14 (isoform) [Li 2020]; FAR15 (isoform) [Li 2020]; FAR16 (isoform) [Li 2020]; FAR17 (isoform) [Li 2020]; FAR2 (isoform) [Li 2020]; FAR3 (isoform) [Li 2020]; FAR4 (isoform) [Li 2020]; FAR5 (isoform) [Li 2020]; FAR6 (isoform) [Li 2020]; FAR7 (isoform) [Li 2020]; FAR8 (isoform) [Li 2020]; FAR9 (isoform) [Li 2020]; fatty acyl-CoA reductase [Li 2020]

References:
[Metz 2000] Metz, J.G.; Pollard, M.R.; Anderson, L.; Hayes, T.R.; Lassner, M.W. Purification of a jojoba embryo fatty acyl-coenzyme A reductase and expression of its cDNA in high erucic acid rapeseed (2000), Plant Physiol., 122, 635-644.
[Cheng 2004] Cheng, J.B.; Russell, D.W. Mammalian wax biosynthesis. I. Identification of two fatty acyl-Coenzyme A reductases with different substrate specificities and tissue distributions (2004), J. Biol. Chem., 279, 37789-37797.
[Wang 2015a] Wang, Y.; Wang, M.; Sun, Y.; Wang, Y.; Li, T.; Chai, G.; Jiang, W.; Shan, L.; Li, C.; Xiao, E.; Wang, Z. FAR5, a fatty acyl-coenzyme A reductase, is involved in primary alcohol biosynthesis of the leaf blade cuticular wax in wheat (Triticum aestivum L.) (2015), J. Exp. Bot., 66, 1165-1178.
[Wang 2015b] Wang, Y.; Wang, M.; Sun, Y.; Hegebarth, D.; Li, T.; Jetter, R.; Wang, Z. Molecular characterization of TaFAR1 involved in primary alcohol biosynthesis of cuticular wax in hexaploid wheat (2015), Plant Cell Physiol., 56, 1944-1961.
[Miklaszewska 2016a] Miklaszewska, M.; Banas, A. Biochemical characterization and substrate specificity of jojoba fatty acyl-CoA reductase and jojoba wax synthase (2016), Plant Sci., 249, 84-92.
[Honsho 2017] Honsho, M.; Abe, Y.; Fujiki, Y. Plasmalogen biosynthesis is spatiotemporally regulated by sensing plasmalogens in the inner leaflet of plasma membranes (2017), Sci. Rep., 7, 43936.
[Liu 2013] Liu, A.; Tan, X.; Yao, L.; Lu, X. Fatty alcohol production in engineered E. coli expressing Marinobacter fatty acyl-CoA reductases (2013), Appl. Microbiol. Biotechnol., 97, 7061-7071 .
[Honsho 2013] Honsho, M.; Asaoku, S.; Fukumoto, K.; Fujiki, Y. Topogenesis and homeostasis of fatty acyl-CoA reductase 1 (2013), J. Biol. Chem., 288, 34588-34598 .
[Miklaszewska 2016b] Miklaszewska, M.; Banas, A. Biochemical characterization and substrate specificity of jojoba fatty acyl-CoA reductase and jojoba wax synthase (2016), Plant Sci., 249, 84-92 .
[Lanfranconi 2017] Lanfranconi, M.; Alvarez, H. Rewiring neutral lipids production for the de novo synthesis of wax esters in Rhodococcus opacus PD630 (2017), J. Biotechnol., 260, 67-73 .
[Chai 2018] Chai, G.; Li, C.; Xu, F.; Li, Y.; Shi, X.; Wang, Y.; Wang, Z. Three endoplasmic reticulum-associated fatty acyl-coenzyme A reductases were involved in the production of primary alcohols in hexaploid wheat (Triticum aestivum L.) (2018), BMC Plant Biol., 18, 41 .
[Foo 2020] Foo, J.L.; Rasouliha, B.H.; Susanto, A.V.; Leong, S.S.J.; Chang, M.W. Engineering an alcohol-forming fatty acyl-CoA reductase for aldehyde and hydrocarbon biosynthesis in Saccharomyces cerevisiae (2020), Front. Bioeng. Biotechnol., 8, 585935 .
[Wang 2017] Wang, M.; Wu, H.; Xu, J.; Li, C.; Wang, Y.; Wang, Z. Five fatty acyl-coenzyme A reductases are involved in the biosynthesis of primary alcohols in Aegilops tauschii leaves (2017), Front. Plant Sci., 8, 1012 .
[Exner 2019] Exner, T.; Romero-Brey, I.; Yifrach, E.; Rivera-Monroy, J.; Schrul, B.; Zouboulis, C.C.; Stremmel, W.; Honsho, M.; Bartenschlager, R.; Zalckvar, E.; Poppelreuther, M.; Fuellekrug, J. An alternative membrane topology permits lipid droplet localization of peroxisomal fatty acyl-CoA reductase 1 (2019), J. Cell Sci., 132, jcs223016 .
[McNeil 2018] McNeil, B.A.; Stuart, D.T. Optimization of C16 and C18 fatty alcohol production by an engineered strain of Lipomyces starkeyi (2018), J. Ind. Microbiol. Biotechnol., 45, 1-14 .
[Li 2020] Li, D.T.; Dai, Y.T.; Chen, X.; Wang, X.Q.; Li, Z.D.; Moussian, B.; Zhang, C.X. Ten fatty acyl-CoA reductase family genes were essential for the survival of the destructive rice pest, Nilaparvata lugens (2020), Pest Manag. Sci., 76, 2304-2315 .
[Wang 2018] Wang, Y.; Sun, Y.; You, Q.; Luo, W.; Wang, C.; Zhao, S.; Chai, G.; Li, T.; Shi, X.; Li, C.; Jetter, R.; Wang, Z. Three fatty acyl-coenzyme A reductases, BdFAR1, BdFAR2 and BdFAR3, are involved in cuticular wax primary alcohol biosynthesis in Brachypodium distachyon (2018), Plant Cell Physiol., 59, 527-543 .
[Wang 2021] Wang, Y.; Xu, J.; He, Z.; Hu, N.; Luo, W.; Liu, X.; Shi, X.; Liu, T.; Jiang, Q.; An, P.; Liu, L.; Sun, Y.; Jetter, R.; Li, C.; Wang, Z. BdFAR4, a root-specific fatty acyl-coenzyme A reductase, is involved in fatty alcohol synthesis of root suberin polyester in Brachypodium distachyon (2021), Plant J., 106, 1468-1483 .